MNXR122560: RXN-8943.c

Reaction: (S)-2-aminopropanal + NAD(P)H = NAD(P) + L-alaninol
Not balanced or not checked.
Compounds:
- (S)-2-aminopropanal (MNXM12043; metacycM:CPD-9375), C3H8NO, charge 1, SMILES C[C@H]([NH3+])C=O
- NAD(P)H (MNXM162231; metacycM:NADH-P-OR-NOP), C21H26N7O14P2*, charge -2, SMILES [*]O[C@@H]1[C@H](O)[C@@H](COP(=O)([O-])OP(=O)([O-])OC[C@H]2O[C@@H](N3C=CCC(C(N)=O)=C3)[C@H](O)[C@@H]2O)O[C@H]1N1C=NC2=C1N=CN=C2N
- NAD(P) (MNXM137; metacycM:NAD-P-OR-NOP), C21H25N7O14P2*, charge -1, SMILES [*]O[C@@H]1[C@H](O)[C@@H](COP(=O)([O-])OP(=O)([O-])OC[C@H]2O[C@@H]([N+]3=CC=CC(C(N)=O)=C3)[C@H](O)[C@@H]2O)O[C@H]1N1C=NC2=C(N)N=CN=C21
- L-alaninol (MNXM8817; chebi:85422), C3H10NO, charge 1, SMILES C[C@H]([NH3+])CO

The same reaction in each source database:
- MetaCyc RXN-8943: L-alaninol + NAD(P)+ => (S)-2-aminopropanal + NAD(P)H + H+
- ModelSEED rxn25250 (RXN-8943.c): L-2-aminopropan-1-ol + NAD-P-OR-NOP = H+ + L-2-aminopropionaldehyde + NADH-P-OR-NOP
